# competence-stimulating peptide
KEGG ortholog K12415
Symbol: comC

Pathways:
Two-component system (map02020)
Quorum sensing (map02024)

References:
Iannelli F et al. Sensor domain of histidine kinase ComD confers competence pherotype specificity in Streptoccoccus pneumoniae. FEMS Microbiol Lett 252:321-6 (2005) doi:10.1016/j.femsle.2005.09.008
